MNXR142821: Dolichyl-phosphate D-mannosyltransferase (liver)

Reaction: 10 GDP (MNXM1103285) + Dolichyl phosphate D-mannose, human liver homolog (MNXM145684) = 10 GDP-alpha-D-mannose (MNXM1104188) + Dolichol phosphate, human liver homolog (MNXM145597)
Not balanced or not checked.
Compounds:
- GDP (MNXM1103285; chebi:58189), C10H12N5O11P2, charge -3, SMILES NC1=NC2=C(N=CN2[C@@H]2O[C@H](COP(=O)([O-])OP(=O)([O-])[O-])[C@@H](O)[C@H]2O)C(=O)N1
- Dolichyl phosphate D-mannose, human liver homolog (MNXM145684; biggM:dolmanp__L)
- GDP-alpha-D-mannose (MNXM1104188; chebi:57527), C16H23N5O16P2, charge -2, SMILES NC1=NC2=C(N=CN2[C@@H]2O[C@H](COP(=O)([O-])OP(=O)([O-])O[C@H]3O[C@H](CO)[C@@H](O)[C@H](O)[C@@H]3O)[C@@H](O)[C@H]2O)C(=O)N1
- Dolichol phosphate, human liver homolog (MNXM145597; biggM:dolp__L)

The same reaction in each source database:
- BiGG DOLPMT_L (Dolichyl-phosphate D-mannosyltransferase (liver)): GDP C10H12N5O11P2 + 0.1 Dolichyl phosphate D-mannose, human liver homolog = GDP-D-mannose + 0.1 Dolichol phosphate, human liver homolog
